MNXR206887: reaction in the MetaNetX namespace

Reaction: hydrogen sulfide (MNXM1366460) [side 1] + 3 menaquinone-8 (MNXM1370054) [side 2] + 3 H2O (WATER) [side 1] = 3 menaquinol-8 (MNXM1368770) [side 2] + H(+) (MNXM1) [side 2] + sulfite (MNXM726339) [side 1]
Mass and charge balanced. Transport between compartments.
Compounds:
- hydrogen sulfide (MNXM1366460; chebi:29919), HS, charge -1, SMILES [H][S-]
- menaquinone-8 (MNXM1370054; chebi:44027), C51H72O2, charge 0, SMILES CC(C)=CCC/C(C)=C/CC/C(C)=C/CC/C(C)=C/CC/C(C)=C/CC/C(C)=C/CC/C(C)=C/CC/C(C)=C/CC1=C(C)C(=O)C2=C(C=CC=C2)C1=O
- H2O (WATER; mnx:WATER), H2O, charge 0, SMILES [H]O[H]
- menaquinol-8 (MNXM1368770; chebi:61684), C51H74O2, charge 0, SMILES CC(C)=CCC/C(C)=C/CC/C(C)=C/CC/C(C)=C/CC/C(C)=C/CC/C(C)=C/CC/C(C)=C/CC/C(C)=C/CC1=C(C)C(O)=C2C=CC=CC2=C1O
- H(+) (MNXM1; mnx:PROTON), H, charge 1, SMILES [H+]
- sulfite (MNXM726339; chebi:17359), O3S, charge -2, SMILES O=S([O-])[O-]

The same reaction in each source database:
- VMH SO3rDmq: 2 h [extracellular] + 3 Menaquinol 8 [cytosol] + Sulfite [extracellular] => 3 Water [extracellular] + 3 Menaquinone 8 [cytosol] + Hydrogen sulfide [extracellular]
- VMH SO3rDmqpp: 2 h [periplasm] + 3 Menaquinol 8 [cytosol] + Sulfite [periplasm] => 3 Water [periplasm] + 3 Menaquinone 8 [cytosol] + Hydrogen sulfide [periplasm]
